SPATA46 (chromosome 1 open reading frame 111)
Signalling relations curated in SPIKE. Organism: Homo sapiens.

Interacts with: CCDC85B (Y2H) [PMID 16189514]